Curated chemical-gene interactions, Comparative Toxicogenomics Database
Organism: Rattus norvegicus

The compound results in increased expression of protein:
- Ptgs2, Star (PMID 22476691)
- Plin2 (PMID 16489205)
- Pparg (PMID 12604186)
- Tfrc (PMID 17551831)

The compound metabolite results in increased expression of mRNA:
- Gclm, Hmox1, Nqo1, Srxn1 (PMID 27012417)

The compound results in increased activity of protein:
- Cat, Sod1, Sod2 (PMID 16982041)

The compound results in increased expression of mRNA:
- Des (PMID 19089455)
- Lrat (PMID 12576510)
- Plin2 (PMID 16489205)

The compound metabolite results in increased expression of protein:
- Hmox1, Nfe2l2 (PMID 27012417)

The compound results in increased phosphorylation of protein:
- Creb1 (PMID 17680988)

The compound results in decreased activity of protein:
- Sod1 (PMID 16982041)

Interactions in context:
- AVP protein results in increased abundance of the compound (PMID 11356622)
- [the compound co-treated with ferric chloride] results in decreased activity of CES1 protein (PMID 37353134)
- epigallocatechin gallate inhibits the reaction [[the compound co-treated with ferric chloride] results in decreased activity of CES1 protein] (PMID 37353134)
- gallocatechol inhibits the reaction [[the compound co-treated with ferric chloride] results in decreased activity of CES1 protein] (PMID 37353134)
- Ketoconazole inhibits the reaction [the compound results in increased phosphorylation of CREB1 protein] (PMID 17680988)
- CYGB protein inhibits the reaction [[ferric nitrilotriacetate co-treated with the compound] results in increased expression of TGFB1 mRNA] (PMID 16581302)
- CYGB protein inhibits the reaction [[ferric nitrilotriacetate co-treated with the compound] results in increased expression of TIMP1 mRNA] (PMID 16581302)
- CYGB protein results in decreased susceptibility to [ferric nitrilotriacetate co-treated with the compound] (PMID 16581302)
- CYP2E1 protein affects the hydroxylation of the compound (PMID 15205388)
- 5,8,11,14-Eicosatetraynoic Acid inhibits the reaction [the compound results in increased phosphorylation of and results in increased activity of EGFR protein] (PMID 15525798)
- FAAH protein results in increased chemical synthesis of the compound (PMID 19515121)
- Nitroglycerin promotes the reaction [FAAH protein results in increased chemical synthesis of the compound] (PMID 19515121)
- HMOX1 protein results in decreased susceptibility to the compound (PMID 15036350)
- NFE2L2 gene mutant form inhibits the reaction [the compound metabolite results in increased expression of HMOX1 protein] (PMID 27012417)
- MAPK1 protein affects the abundance of the compound (PMID 16216387)
- MAPK14 protein promotes the reaction [2,2',4,6-tetrachlorobiphenyl results in increased secretion of the compound] (PMID 16120751)
- MAPK3 protein affects the abundance of the compound (PMID 16216387)
- NGF protein inhibits the reaction [the compound results in increased expression of TFRC protein] (PMID 17551831)
- PLA2G4A protein promotes the reaction [2,2',4,6-tetrachlorobiphenyl results in increased secretion of the compound] (PMID 16120751)
- PLA2G6 protein promotes the reaction [2,2',4,6-tetrachlorobiphenyl results in increased secretion of the compound] (PMID 16120751)
- the compound inhibits the reaction [1-O-hexadecyl-2-N-methylcarbamylphosphatidylcholine results in increased expression of PTAFR mRNA] (PMID 17515866)
- [Docosahexaenoic Acids co-treated with the compound] affects the expression of PTAFR mRNA (PMID 17515866)
- 2,3,5-trimethyl-6-(12-hydroxy-5,10-dodecadiynyl)-1,4-benzoquinone inhibits the reaction [the compound results in decreased activity of SOD1 protein] (PMID 16982041)
- Indomethacin inhibits the reaction [the compound results in decreased activity of SOD1 protein] (PMID 16982041)
- 2,3,5-trimethyl-6-(12-hydroxy-5,10-dodecadiynyl)-1,4-benzoquinone inhibits the reaction [the compound results in increased activity of SOD2 protein] (PMID 16982041)
- Indomethacin inhibits the reaction [the compound results in increased activity of SOD2 protein] (PMID 16982041)
- the compound inhibits the reaction [Dimethoate results in decreased expression of STAR protein] (PMID 22476691)
- [ferric nitrilotriacetate co-treated with the compound] results in increased expression of TGFB1 mRNA (PMID 16581302)
- [ferric nitrilotriacetate co-treated with the compound] results in increased expression of TIMP1 mRNA (PMID 16581302)
- the compound inhibits the reaction [1-O-hexadecyl-2-N-methylcarbamylphosphatidylcholine results in increased expression of TLR4 mRNA] (PMID 17515866)
- [Docosahexaenoic Acids co-treated with the compound] affects the expression of TLR4 mRNA (PMID 17515866)
- [the compound co-treated with Phorbol 12,13-Dibutyrate] results in increased activity of TRPV1 protein (PMID 17038422)

Effects on cell and tissue processes:
- the compound results in decreased 17-beta-hydroxysteroid dehydrogenase (NADP+) activity, in Testis, Leydig Cells (PMID 22476691)
- [Dimethoate co-treated with the compound] results in decreased 17-beta-hydroxysteroid dehydrogenase (NADP+) activity, in Testis, Leydig Cells (PMID 22476691)
- the compound affects arachidonic acid metabolic process, in Testis, Leydig Cells, Mitochondria (PMID 22476691)
- [aristolochic acid I affects arachidonic acid metabolic process] which results in increased abundance of and results in increased secretion of the compound, in Kidney Tubules, Proximal, Cell Line (PMID 36863539)
- [Chenodeoxycholic Acid results in increased arachidonic acid metabolic process] which results in increased secretion of the compound, in Colon, Intestinal Mucosa (PMID 6438153)
- [Cholic Acid results in increased arachidonic acid metabolic process] which results in increased secretion of the compound, in Colon, Intestinal Mucosa (PMID 6438153)
- [Deoxycholic Acid results in increased arachidonic acid metabolic process] which results in increased secretion of the compound, in Colon, Intestinal Mucosa (PMID 6438153)
- Dimethoate affects the reaction [the compound affects arachidonic acid metabolic process], in Testis, Leydig Cells, Mitochondria (PMID 22476691)
- [paclobutrazol affects arachidonic acid metabolic process] which results in increased abundance of the compound, in Serum (PMID 35298131)
- 4,5-Dihydro-1-(3-(trifluoromethyl)phenyl)-1H-pyrazol-3-amine inhibits the reaction [the compound results in decreased cell population proliferation], in Colon, Epithelial Cells (PMID 6436837)
- 4,5-Dihydro-1-(3-(trifluoromethyl)phenyl)-1H-pyrazol-3-amine inhibits the reaction [the compound results in decreased cell population proliferation], in Colon (PMID 6436837)
- the compound results in decreased cell population proliferation, in Jejunum, Epithelial Cells (PMID 6436837)
- the compound results in decreased cell population proliferation, in Colon, Epithelial Cells (PMID 6436837)
- the compound results in decreased cell population proliferation, in Colon (PMID 6436837)
- azo analog I inhibits the reaction [the compound results in decreased cell population proliferation], in Colon (PMID 6436837)
- benoxaprofen inhibits the reaction [the compound results in decreased cell population proliferation], in Colon, Epithelial Cells (PMID 6436837)
- benoxaprofen inhibits the reaction [the compound results in decreased cell population proliferation], in Colon (PMID 6436837)
- Flurbiprofen inhibits the reaction [the compound results in decreased cell population proliferation], in Jejunum, Epithelial Cells (PMID 6436837)
- Flurbiprofen inhibits the reaction [the compound results in decreased cell population proliferation], in Colon (PMID 6436837)
- the compound inhibits the reaction [Dimethoate results in decreased cholesterol biosynthetic process], in Testis, Leydig Cells, Mitochondria (PMID 22476691)
- the compound results in increased cholesterol biosynthetic process, in Testis, Leydig Cells, Mitochondria (PMID 22476691)
- eleostearic acid inhibits the reaction [[sodium arsenite affects fatty acid homeostasis] which results in increased abundance of the compound], in Kidney (PMID 23422533)
- punicic acid inhibits the reaction [[sodium arsenite affects fatty acid homeostasis] which results in increased abundance of the compound], in Kidney (PMID 23422533)
- [sodium arsenite affects fatty acid homeostasis] which results in increased abundance of the compound, in Kidney (PMID 23422533)
- [bisphenol A affects fatty acid metabolic process] which results in decreased abundance of the compound, in Testis (PMID 36835180)
- [Genistein affects fatty acid metabolic process] which results in decreased abundance of the compound, in Plasma (PMID 39954026)
- the compound results in decreased gap junction channel activity, in Liver, Epithelial Cells, Cell Line (PMID 26023933)
- the compound metabolite results in increased glutathione metabolic process, in Astrocytes (PMID 27012417)
- [the compound metabolite results in increased glutathione metabolic process] which results in increased abundance of Glutathione, in Astrocytes (PMID 27012417)
- the compound inhibits the reaction [Deferoxamine results in increased histamine secretion mediated by immunoglobulin], in Peritoneum, Mast Cells (PMID 6188682)
- [the compound co-treated with NGF protein] results in increased iron import into cell, in PC12 Cells (PMID 17551831)
- the compound results in increased lipid catabolic process, in Testis, Leydig Cells, Mitochondria (PMID 22476691)
- Dimethoate promotes the reaction [the compound results in increased lipid catabolic process], in Testis, Leydig Cells, Mitochondria (PMID 22476691)
- the compound results in increased manganese ion transmembrane transport, in Thymocytes, Cells, Cultured (PMID 2125206)
- Nickel inhibits the reaction [the compound results in increased manganese ion transmembrane transport], in Thymocytes, Cells, Cultured (PMID 2125206)
- [[the compound co-treated with ferrous sulfate] results in increased membrane lipid catabolic process] which results in increased abundance of Thiobarbituric Acid Reactive Substances, in PC12 Cells (PMID 17551831)
- the compound promotes the reaction [Paraquat results in increased membrane lipid catabolic process], in Hepatocytes, Cells, Cultured (PMID 7616398)
- Hydrogen Peroxide inhibits the reaction [[[the compound co-treated with ferrous sulfate] results in increased membrane lipid catabolic process] which results in increased abundance of Thiobarbituric Acid Reactive Substances], in PC12 Cells (PMID 17551831)
- [Plant Extracts affects metabolic process] which results in increased abundance of the compound analog, in Serum (PMID 34089294)
- [Doxorubicin results in increased positive regulation of arachidonic acid secretion] which results in increased secretion of the compound, in Heart, Cell Line (PMID 38984448)
- protosappanin A inhibits the reaction [[Doxorubicin results in increased positive regulation of arachidonic acid secretion] which results in increased secretion of the compound], in Heart, Cell Line (PMID 38984448)
- the compound results in increased positive regulation of CREB transcription factor activity, in PC12 Cells (PMID 17680988)
- Ketoconazole inhibits the reaction [the compound results in increased positive regulation of CREB transcription factor activity], in PC12 Cells (PMID 17680988)
- the compound promotes the reaction [4-Aminopyridine results in increased positive regulation of glutamate secretion, neurotransmission], in Hippocampus, Synaptosomes (PMID 28132918)
- the compound metabolite inhibits the reaction [SOD1 protein mutant form results in increased positive regulation of neuron death], in Astrocytes (PMID 27012417)
- NFE2L2 mRNA promotes the reaction [the compound metabolite inhibits the reaction [SOD1 protein mutant form results in increased positive regulation of neuron death]], in Astrocytes (PMID 27012417)
- the compound results in increased prostaglandin biosynthetic process, in Testis, Leydig Cells (PMID 22476691)
- [lard affects regulation of fatty acid metabolic process] which results in increased abundance of the compound, in Mammary Glands, Animal (PMID 26115784)
- [Tetrachlorodibenzodioxin results in increased regulation of fatty acid metabolic process] which results in increased abundance of the compound, in Liver (PMID 28487374)
- [Caffeine affects regulation of metabolic process] which affects the abundance of the compound, in Serum (PMID 31568846)
- [Cisplatin affects regulation of metabolic process] which results in increased abundance of the compound, in Urine (PMID 31926187)
- [Cisplatin affects regulation of metabolic process] which results in increased abundance of the compound, in Kidney (PMID 31926187)
- the compound results in decreased steroid delta-isomerase activity, in Testis, Leydig Cells (PMID 22476691)
- [Dimethoate co-treated with the compound] results in decreased steroid delta-isomerase activity, in Testis, Leydig Cells (PMID 22476691)
- the compound results in increased testosterone biosynthetic process, in Testis, Leydig Cells (PMID 22476691)
- [Streptozocin affects unsaturated fatty acid biosynthetic process] which results in decreased abundance of the compound, in Intestines (PMID 31009641)
- [Tunicamycin affects unsaturated fatty acid biosynthetic process] which results in decreased abundance of the compound, in Liver (PMID 29027487)
- ursodoxicoltaurine inhibits the reaction [[Tunicamycin affects unsaturated fatty acid biosynthetic process] which results in decreased abundance of the compound], in Liver (PMID 29027487)
- Zinc inhibits the reaction [[Streptozocin affects unsaturated fatty acid biosynthetic process] which results in decreased abundance of the compound], in Intestines (PMID 31009641)
- 1-aminobenzotriazole inhibits the reaction [the compound results in increased vasoconstriction], in Kidney, Blood Vessels (PMID 12021577)
- 5,8,11,14-Eicosatetraynoic Acid inhibits the reaction [the compound results in increased vasoconstriction], in Kidney, Blood Vessels (PMID 12021577)
- [the compound co-treated with titanium dioxide] results in increased vasoconstriction, in Coronary Vessels, Arterioles (PMID 20033351)
- the compound results in increased vasoconstriction, in Kidney, Blood Vessels (PMID 12021577)
- the compound results in increased vasoconstriction, in Liver, Blood Vessels (PMID 3104084)
- Indomethacin inhibits the reaction [the compound results in increased vasoconstriction], in Kidney, Blood Vessels (PMID 12021577)
- Indomethacin inhibits the reaction [the compound results in increased vasoconstriction], in Liver, Blood Vessels (PMID 3104084)
- the compound results in increased vasodilation, in Coronary Vessels, Arterioles (PMID 20033351)

Compound: Arachidonic Acid (MeSH D016718)
